uncharacterized protein
KEGG ortholog K07078

## Genes in model organisms
  Saccharomyces cerevisiae (budding yeast): FRM2, HBN1
  Pseudomonas aeruginosa PAO1: PA2575
